Organism: Cutibacterium acnes KPA171202
EC: 1.1.1.267
Specific function: Catalyzes the NADP-dependent rearrangement and reduction of 1-deoxy-D-xylulose-5-phosphate (DXP) to 2-C-methyl-D-erythritol 4-phosphate (MEP).
Domains: DXP_redisom_C (PF08436), DXP_reductoisom (PF02670), DXPR_C (PF13288)

Associated metabolites:
2-C-Methyl-D-erythritol

Pathways:
Biosynthesis of secondary metabolites (map01110); isopentenyl diphosphate biosynthesis via DXP pathway; Terpenoid backbone biosynthesis (map00900)

Gene Ontology:
Biological process: terpenoid biosynthetic process; isopentenyl diphosphate biosynthetic process, methylerythritol 4-phosphate pathway
Molecular function: metal ion binding; NADPH binding; 1-deoxy-D-xylulose-5-phosphate reductoisomerase activity

References:
PMID 15286373

Protein: 1-deoxy-D-xylulose 5-phosphate reductoisomerase (gene DXR, UniProt Q6A7K8, HMDBP12204); also called DXP reductoisomerase, 1-deoxyxylulose-5-phosphate reductoisomerase, 2-C-methyl-D-erythritol 4-phosphate synthase